Pathway figure: Changing Perspectives from Oxidative Stress to Redox Signaling—Extracellular Redox Control in Translational Medicine
Paper: Changing Perspectives from Oxidative Stress to Redox Signaling—Extracellular Redox Control in Translational Medicine. Paola Loreto Palacio, et al. Antioxidants (Basel). 2022 Jun;11(6):1181. PMC9228063, F2

Caption: Intracellular and extracellular distribution of redoxins. Subcellular localization, presence of the redoxins in the extracellular and intravascular space, as well as in extracellular vesicles. Unconventional secretion pathways of protein: the majority of the redoxins are secreted via these pathways; some of them are Trx, TrxR, Prx1, Prx2. Conventional secretion pathway: from the thioredoxin family protein, PDIs and Prx4 are known to be secreted via the conventional pathway, possessing a leader peptide that enables their secretion. Representation of ROS generation as part of the redox signaling. TLR4: Toll-like receptor 4. GSH: Glutathione. NOX: NADPH oxidase. AQP: Aquaporin. SOD: Superoxide dismutase. Prx: Peroxiredoxin. Trx: Thioredoxin. TrxR: Thioredoxin reductase. EV: Extracellular vesicle.
